ethyl-p-hydroxybenzoate
organism not stated, Comparative Toxicogenomics Database, MeSH C012313

Interactions in context:
- TYR protein results in increased oxidation of ethyl-p-hydroxybenzoate (PMID 19944085)
